doublecortin like kinase 2
Class: enzyme
Family: DCAMKL family
Genes: human DCLK2; mouse Dclk2; rat Dclk2

Ligands:
DCLK1-IN-1 (inhibitor, inhibition; pIC50 7.5; human; PMID 32251410)
XMD8-92 (inhibitor, inhibition; pKd 6.7; human; PMID 20832753)